translation initiation factor 3 subunit K
KEGG ortholog K15028
Symbol: EIF3K

Functional classification
KEGG Orthology (KO) > Brite Hierarchies > Protein families: genetic information processing > Translation factors
Translation factors > Eukaryotic type > Initiation factors > eIF-3

Genes in model organisms
Homo sapiens (human): EIF3K
Mus musculus (house mouse): Eif3k
Drosophila melanogaster (fruit fly): eIF3k
Caenorhabditis elegans (nematode): eif-3.K
Arabidopsis thaliana (thale cress): EIF3K
Rattus norvegicus (rat): Eif3k
Danio rerio (zebrafish): eif3k
Oryza sativa japonica (Japanese rice): eIF3k

Cross-references
GO: 0003743

References
Damoc E et al. Structural characterization of the human eukaryotic initiation factor 3 protein complex by mass spectrometry. Mol Cell Proteomics 6:1135-46 (2007) doi:10.1074/mcp.M600399-MCP200
